Organism: Mannheimia succiniciproducens (strain KCTC 0769BP / MBEL55E)

Sub-pathway: D-glyceraldehyde 3-phosphate and glycerone phosphate from D-glucose
Step 2 of 4: Glucose-6-phosphate isomerase, gene pgi (MS1181), UniProt Q65TC2, EC 5.3.1.9
  alpha-D-glucose 6-phosphate = beta-D-fructose 6-phosphate [RHEA:11816]
  Location: Cytoplasm
  Evidence for the pathway: by sequence model
Step 3 of 4: ATP-dependent 6-phosphofructokinase, gene pfkA (MS0377), UniProt Q65VM6, EC 2.7.1.11
  beta-D-fructose 6-phosphate + ATP = beta-D-fructose 1,6-bisphosphate + ADP + H(+) [RHEA:16109]
  Cofactors: Mg(2+)
  Regulation: Allosterically activated by ADP and other diphosphonucleosides, and allosterically inhibited by phosphoenolpyruvate.
  Location: Cytoplasm
  Evidence for the pathway: by sequence model

Sub-pathway: pyruvate from D-glyceraldehyde 3-phosphate
Step 2 of 5: Phosphoglycerate kinase, gene pgk (MS0245), UniProt Q65W08, EC 2.7.2.3
  (2R)-3-phosphoglycerate + ATP = (2R)-3-phospho-glyceroyl phosphate + ADP [RHEA:14801]
  Location: Cytoplasm
  Evidence for the pathway: by sequence model
Step 3 of 5: 2,3-bisphosphoglycerate-dependent phosphoglycerate mutase, gene gpmA (MS2321), UniProt Q65Q32, EC 5.4.2.11
  (2R)-2-phosphoglycerate = (2R)-3-phosphoglycerate [RHEA:15901]
  Function: Catalyzes the interconversion of 2-phosphoglycerate and 3-phosphoglycerate.
  Evidence for the pathway: by sequence model
Step 4 of 5: Enolase, gene eno (MS0256), UniProt Q65VZ7, EC 4.2.1.11
  (2R)-2-phosphoglycerate = phosphoenolpyruvate + H2O [RHEA:10164]
  Cofactors: Mg(2+)
  Location: Cytoplasm. Secreted. Cell surface
  Function: Catalyzes the reversible conversion of 2-phosphoglycerate (2-PG) into phosphoenolpyruvate (PEP). It is essential for the degradation of carbohydrates via glycolysis.
  Evidence for the pathway: by sequence model

Pathway: glycolysis (carbohydrate degradation) in Mannheimia succiniciproducens (strain KCTC 0769BP / MBEL55E).
